Removal of the Flap Intermediate

Organism: Homo sapiens
Source: Reactome R-HSA-69166

Two endonucleases, Dna2 and flap endonuclease 1 (FEN-1), are responsible for resolving the nascent flap structure (Tsurimoto and Stillman 1991). The Dna2 endonuclease/helicase in yeast is a monomer of approximately 172 kDa. Human FEN-1 is a single polypeptide of approximately 42 kDa. Replication Protein A regulates the switching of endonucleases during the removal of the displaced flap (Tsurimoto et al.1991).
References, PMID: 7644470, 7926735, 8131753, 1671046

Parent pathway: Processive synthesis on the lagging strand

Steps in order:

Step 1. RPA binds to the Flap
Inputs: Processive complex:Okazaki fragment:Flap + RPA heterotrimer
Outputs: Processive complex:Okazaki fragment:Flap:RPA heterotrimer
Compartment: nucleoplasm
The first step in the removal of the flap intermediate is the binding of Replication Protein A (RPA) to the long flap structure. RPA is a eukaryotic single-stranded DNA binding protein.
Where:
  Processive complex:Okazaki fragment:Flap = complex of Flap, Processive complex:Okazaki fragment complex
  Processive complex:Okazaki fragment complex = complex of Okazaki fragment, Processive complex
  Processive complex = complex of RNA primer-DNA primer:origin duplex:PCNA, DNA Polymerase delta tetramer
  RNA primer-DNA primer:origin duplex:PCNA = complex of PCNA homotrimer, RNA primer-DNA primer:origin duplex
  PCNA homotrimer = complex of 3 PCNA
  RNA primer-DNA primer:origin duplex = complex of RNA primer:origin duplex:DNA polymerase alpha:primase complex, DNA primer
  RNA primer:origin duplex:DNA polymerase alpha:primase complex = complex of primosome, origin of replication, RNA primer
  primosome = complex of POLA2, POLA1, PRIM1:PRIM2
  PRIM1:PRIM2 = complex of PRIM2, PRIM1
  DNA Polymerase delta tetramer = complex of POLD2, POLD4, POLD3, POLD1
  RPA heterotrimer = complex of RPA2, RPA1, RPA3
  Processive complex:Okazaki fragment:Flap:RPA heterotrimer = complex of Processive complex:Okazaki fragment:Flap, RPA heterotrimer
References, PMID: 11473323
Follows, from another pathway: Formation of the Flap Intermediate (in Processive synthesis on the lagging strand)
Next: step 2

Step 2. Recruitment of Dna2 endonuclease
Inputs: dna2 endonuclease + Processive complex:Okazaki fragment:Flap:RPA heterotrimer
Outputs: Processive complex:Okazaki fragment:Flap:RPA heterotrimer:dna2
Compartment: nucleoplasm
After RPA binds the long flap, it recruits the Dna2 endonuclease. Dna2 endonuclease removes most of the flap, but the job of complete removal of the flap is then completed by FEN-1.
Where:
  Processive complex:Okazaki fragment:Flap:RPA heterotrimer:dna2 = complex of dna2 endonuclease, Processive complex:Okazaki fragment:Flap:RPA heterotrimer
References, PMID: 11473323
Next: step 3

Step 3. Removal of RNA primer and dissociation of RPA and Dna2
Inputs: Processive complex:Okazaki fragment:Flap:RPA heterotrimer:dna2
Outputs: dna2 endonuclease + CMP + UMP + Processive complex:Okazaki fragments:Remaining Flap + RPA heterotrimer + AMP + GMP
Compartment: nucleoplasm
The Dna2 endonuclease removes the initiator RNA along with several downstream deoxyribonucleotides. The cleavage of the single-stranded RNA substrate results in the disassembly of RPA and Dna2. The current data for the role of the Dna2 endonuclease has been derived from studies with yeast and Xenopus Dna2.
Where:
  CMP = cytidine 5'-monophosphate(2-)
  UMP = uridine 5'-monophosphate(2-)
  Processive complex:Okazaki fragments:Remaining Flap = complex of Remaining Flap, Okazaki fragment, Processive complex
  GMP = guanosine 5'-monophosphate(2-)
References, PMID: 10748138, 11473323
Next: step 4

Step 4. Removal of remaining Flap
Inputs: Processive complex:Okazaki fragments:Remaining Flap
Outputs: Processive complex:nicked DNA from adjacent Okazaki fragments
Compartment: nucleoplasm
Catalysed by: FEN1, 5'-flap endonuclease activity
The remaining flap, which is too short to support RPA binding, is then processed by FEN-1. There is evidence that binding of RPA to the displaced end of the RNA-containing Okazaki fragment prevents FEN-1 from accessing the substrate. FEN-1 is a structure-specific endonuclease that cleaves near the base of the flap at a position one nucleotide into the annealed region. Biochemical studies have shown that the preferred substrate for FEN-1 consists of a one-nucleotide 3'-tail on the upstream primer in addition to the 5'-flap of the downstream primer.
Where:
  Processive complex:nicked DNA from adjacent Okazaki fragments = complex of Okazaki fragment minus Flap, Processive complex
References, PMID: 9080773, 8824221, 11825897, 10806216, 7876218, 8131753, 10409700
Leads on, in another pathway, to: Joining of adjacent Okazaki fragments (in Processive synthesis on the lagging strand)

Members (14): DNA2, FEN1, PCNA, POLA1, POLA2, POLD1, POLD2, POLD3, POLD4, PRIM1, PRIM2, RPA1, RPA2, RPA3